Gene editing by CRISPR/Cas9 for gene inactivation and targeted sequence replacement
Genetically engineered pigs as models for human disease. Carolin Perleberg, et al. Dis Model Mech. 2018 Jan 1;11(1):dmm030783. PMC5818075, F3

Gene editing by CRISPR/Cas9 for gene inactivation and targeted sequence replacement. During gene editing by CRISPR/Cas 9, the endonuclease Cas9 (green) is led by the guide RNA (gRNA) to the genomic target site, where it cleaves the double-stranded DNA (dsDNA) at a point 3-5 bp upstream of the protospacer adjacent motif (PAM). The resulting double-strand break (DSB) can then be repaired by nonhomologous end joining (NHEJ, left) or by homology-directed repair (HDR, right). NHEJ is an error-prone mechanism that can lead to sequence deletion, insertion or both, which can disrupt gene function. The HDR pathway is more precise and uses template DNA to repair the DSB via homologous recombination. The introduction of an exogenous DNA template, as dsDNA or as single-stranded oligodeoxynucleotide (ssODN), allows desired sequence changes to be engineered.

Text mining of the figure suggests these Homo sapiens genes: ENG, PAM, GATA3
